A KEGG ortholog group

Pathways
- TNF signaling pathway (map04668)
- GnRH signaling pathway (map04912)
- Parathyroid hormone synthesis, secretion and action (map04928)

Diseases
- Winchester syndrome (H02089)

Functional classification
- KEGG Orthology (KO) > Brite Hierarchies > Protein families: metabolism > Peptidases and inhibitors
- Enzymes > 3. Hydrolases > 3.4  Acting on peptide bonds (peptidases) > 3.4.24  Metalloendopeptidases > 3.4.24.80  membrane-type matrix metalloproteinase-1
- Peptidases and inhibitors > Metallo peptidases > Family M10

This ortholog is matrix metalloproteinase-14 (membrane-inserted).
KEGG ortholog K07763
Symbol: MMP14
EC: 3.4.24.80

Genes in model organisms
- Homo sapiens (human): MMP14
- Mus musculus (house mouse): Mmp14
- Drosophila melanogaster (fruit fly): Mmp1
- Rattus norvegicus (rat): Mmp14
- Danio rerio (zebrafish): mmp14a, mmp14b

References
- Fanjul-Fernandez M et al. Matrix metalloproteinases: evolution, gene regulation and functional analysis in mouse models. Biochim Biophys Acta 1803:3-19 (2010) doi:10.1016/j.bbamcr.2009.07.004
- Takino T et al. Cloning of a human gene potentially encoding a novel matrix metalloproteinase having a C-terminal transmembrane domain. Gene 155:293-8 (1995) PMID:7721107
